HIKESHI (Homo sapiens): relations recorded in Comparative Toxicogenomics Database
Gene-to-gene relations here were derived automatically, often by joining two papers through a shared chemical. They need not mean that one gene acts on the other.

HIKESHI has its expression controlled by BRCA1 [PMID 25522274].
HIKESHI has its state changed by ABCB1 [PMID 25728017, 28903495]; ALAD [PMID 16341691, 19515364, 20510440, 28903495, 30025905, 30081045]; ALDH2 [PMID 28212632, 28903495]; AQP7 [PMID 11972053, 32406909]; AQP9 [PMID 11972053, 19341753, 32406909]; AS3MT [PMID 28537708, 32406909]; BACH1 [PMID 28903495, 36096218]; CTSL [PMID 23968587, 32406909]; GCLM [PMID 25728017, 28903495]; GSTO1 [PMID 16930657, 32406909]; GSTT1 [PMID 25728017, 28903495]; HECTD4 [PMID 28212632, 28903495]; MT2A [PMID 22005883, 28903495]; MYL2 [PMID 28212632, 28903495]; PNP [PMID 12928150, 19248796, 32406909]; SLC11A2 [PMID 25483413, 28903495]; SLC4A7 [PMID 17687451, 28903495]; SLCO1B1 [PMID 16479312, 32406909]; STIM1 [PMID 24953315, 28903495]; TRPC1 [PMID 24953315, 28903495]; VDR [PMID 19515364, 20692022, 23433214, 28903495].
HIKESHI is affected by (-)-epigallocatechin 3-gallate [PMID 22079256]; Resveratrol [PMID 23557933]; Silver [PMID 26014281]; acrolein [PMID 32699268]; acrylamide [PMID 32763439]; aflatoxin B1 [PMID 27153756]; all-trans-retinoic acid [PMID 21934132]; alpha-pinene [PMID 32699268]; arsenite(3-) [PMID 32406909]; bisphenol A [PMID 31601247]; copper(II) sulfate [PMID 19549813]; crocidolite asbestos [PMID 29523930]; cyclosporin A [PMID 20106945]; dicrotophos [PMID 28302478]; diethylstilbestrol [PMID 36621641]; doxorubicin [PMID 29803840]; gallic acid [PMID 34408198]; ivermectin [PMID 32959892]; lead(0) [PMID 28903495]; ozone [PMID 32699268]; potassium chromate [PMID 22079256]; pyrimidifen [PMID 33512557]; testosterone [PMID 33359661]; valproic acid [PMID 29154799]; volatile organic compound [PMID 32699268].
HIKESHI is affected by vorinostat [PMID 27188386].
HIKESHI is in a complex with G3BP1.